Relations of Homo sapiens SPCS3 in Comparative Toxicogenomics Database, through Pathway Commons
Pathway Commons computed the links between genes from records about chemicals. Many just mean that two genes share a chemical or a treatment in the cited papers.

SPCS3 has its expression controlled by NOG [PMID 27188386]; TP53 [PMID 19946333].
SPCS3 is affected by (-)-epigallocatechin 3-gallate [PMID 22079256]; 17beta-hydroxy-17-methylestra-4,9,11-trien-3-one [PMID 16751804]; 17beta-hydroxy-5alpha-androstan-3-one [PMID 29581250]; 4,4'-sulfonyldiphenol [PMID 34186270]; CGP 52608 [PMID 28238834]; N(alpha)-methyl-L-tryptophan [PMID 31054353]; T-2 toxin [PMID 31863870]; aflatoxin B1 [PMID 27153756]; aristolochic acid A [PMID 33212167]; benzo[a]pyrene [PMID 22228805, 26238291]; bisphenol A [PMID 25181051, 32145629, 33670352]; cisplatin [PMID 27594783]; cobalt dichloride [PMID 19376846]; colforsin daropate hydrochloride [PMID 16751804]; cyclosporin A [PMID 20106945, 21632981, 25562108, 27989131]; dorsomorphin [PMID 27188386]; isotretinoin [PMID 20436886]; ivermectin [PMID 32959892]; methyl methanesulfonate [PMID 23649840]; methylmercury chloride [PMID 28001369]; nickel atom [PMID 24768652]; phenylmercury acetate [PMID 26272509, 27188386]; potassium chromate [PMID 22079256]; thapsigargin [PMID 29453283]; tunicamycin [PMID 22378314, 29453283].
SPCS3 is affected by valproic acid [PMID 15901671, 17963808, 23179753, 25979313, 28001369]; xylitol [PMID 32275922].
SPCS3 is in a complex with RORA.